MNXR131160: 4-hydroxyacetophenone monooxygenase

Reaction: (methylsulfinyl)benzene + NADP(+) + H2O = Methylphenyl sulfide + O2 + NADPH
Not balanced or not checked.
Compounds:
- (methylsulfinyl)benzene (MNXM1105750; chebi:134307), C7H8OS, charge 0, SMILES C[S+]([O-])C1=CC=CC=C1
- NADP(+) (MNXM5; chebi:58349), C21H25N7O17P3, charge -3, SMILES NC(=O)C1=CC=C[N+]([C@@H]2O[C@H](COP(=O)([O-])OP(=O)([O-])OC[C@H]3O[C@@H](N4C=NC5=C4N=CN=C5N)[C@H](OP(=O)([O-])[O-])[C@@H]3O)[C@@H](O)[C@H]2O)=C1
- H2O (WATER; mnx:WATER), H2O, charge 0, SMILES [H]O[H]
- Methylphenyl sulfide (MNXM727007; sabiorkM:27483), C14H14S, charge 0, SMILES CC1=CC=CC=C1SC1=CC=CC=C1C
- O2 (MNXM735438; chebi:15379), O2, charge 0, SMILES O=O
- NADPH (MNXM738702; chebi:57783), C21H26N7O17P3, charge -4, SMILES NC(=O)C1=CN([C@@H]2O[C@H](COP(=O)([O-])OP(=O)([O-])OC[C@H]3O[C@@H](N4C=NC5=C4N=CN=C5N)[C@H](OP(=O)([O-])[O-])[C@@H]3O)[C@@H](O)[C@H]2O)C=CC1
EC numbers: 1.14.13.84 (4-hydroxyacetophenone monooxygenase)

The same reaction in each source database:
- SABIO-RK 12210: H+ + NADPH + O2 + Methylphenyl sulfide = H2O + NADP+ + Methyl phenyl sulfoxide
